Pathway figure: Key signaling pathways of gut microbiota affecting NSCLC immunotherapy
Paper: Harnessing Gut Microbiota to Enhance Immunotherapy in NSCLC: From Mechanisms to Translational Applications. Liming Zhu, et al. Cancer Med. 2026 Jun;15(6). PMC13290434, F2
Automatic matches of the figure's words to Homo sapiens gene names (unchecked): PTEN, MTOR, MYD88, TLR4, IL10, STAT3, LCK, ZAP70, EGF, NLRP3, LAT, EGFR, PLCG1, GSDMD, ATF2

Caption: Key signaling pathways of gut microbiota affecting NSCLC immunotherapy. This diagram shows key pathways: (1) Activation of PI3K‐AKT–mTOR signaling pathway by sodium butyrate affecting ICIs. (2) NLRP3 signaling pathway activates caspase‐1, producing IL‐1β and IL‐18, and A. muciniphila promotes M1 macrophage polarization, impacting immune responses through the NLRP3 signaling pathway. (3) TCR signaling activates T cells through LAT and PLCγ, with butyrate enhancing PD‐1 and CD28 expression. (4) NF‐κB signaling pathway responds to LPS, activating NF‐κB to regulate IL‐6 and IL‐10 expression. (5) The MAPK pathway has three branches: ERK, JNK, and p38, regulating cell functions via cascade phosphorylation and is activated by LPS, increasing PD‐L1 levels that impact immune therapy
